Organism: Rattus norvegicus
Source: miRTarBase
Content: experimentally tested microRNA to target interactions; genes are those of the organism named

Repressed targets with strong evidence (3):
- Klf15 (KLF transcription factor 15): Western blot; PMID 19720047
- Ccn2 (cellular communication network factor 2): Luciferase reporter assay, Western blot; PMID 19096030
- Slc2a4 (solute carrier family 2 member 4): Luciferase reporter assay, Western blot; PMID 19720047

microRNA: rno-miR-133b-3p
